DIRC3 (Homo sapiens): relations recorded in Comparative Toxicogenomics Database

DIRC3 is affected by 17beta-estradiol [PMID 31614463]; 4,4'-sulfonyldiphenol [PMID 31601247]; Aflatoxin B2 alpha [PMID 30157460]; Arsenic [PMID 25304211]; aflatoxin B1 [PMID 30157460]; benzo[a]pyrene [PMID 30157460]; benzo[e]pyrene [PMID 30157460]; bisphenol A [PMID 31601247, 31715268]; dioxygen [PMID 26516004]; formaldehyde [PMID 27664576]; fulvestrant [PMID 31601247]; hydroquinone [PMID 31256213]; methapyrilene [PMID 30157460]; progesterone [PMID 21795739]; sodium dodecyl sulfate [PMID 31734321]; triclosan [PMID 30510588].